MZT2B (mitotic spindle organizing protein 2B)
Signalling relations curated in SPIKE. Organism: Homo sapiens.

Interacts with: IKBKE (IP) [PMID 17353931]; TUBG1 [PMID 20360068]